Relations of Homo sapiens TGFBR2 in PhosphoSitePlus, through Pathway Commons

TGFBR2 changes the state of TGFBR1 [PMID 7774578, 7878020, 8047140, 8947046, 9722540, 11752591 and 7 more].
TGFBR2 controls phosphorylation of ENG [PMID 12015308, 16785228]; TGFBR1 [PMID 7774578, 7878020, 8047140, 9722540, 11752591, 11994497 and 4 more]; USP2 [PMID 29490279].
TGFBR2 has its phosphorylation controlled by SRC [PMID 16859511, 17440088, 18174260, 24983314].